Pathway figure: Deciphering UV-induced DNA Damage Responses to Prevent and Treat Skin Cancer
Paper: Deciphering UV-induced DNA Damage Responses to Prevent and Treat Skin Cancer. Jihoon W. Lee, et al. Photochem Photobiol. ;96(3):478-499. PMC7651136, F9
Candidate Homo sapiens genes, from OCR of the figure and alias matching: MYC, MITF, MTOR, PTEN

Caption: Targeting oncogenic MAPK and PI3K pathways in skin cancer. Receptor tyrosine kinases (RTKs) activate the mitogen-activated protein kinase/extracellular signal-regulated kinase (MAPK/ERK) pathway and the phosphoinositide 3-kinase (PI3K) pathway, which are frequently aberrant in skin cancer. MAPK/ERK phosphorylates transcription factors and upregulates expression of genes important for cell proliferation and survival. The mammalian target of rapamycin (mTOR) upregulates mRNA translation of these genes. Aberrant activation of these pathways (e.g., activating BRAFV600E mutation) leads to increased proliferation and survival. RAF inhibitors, such as vemurafenib, sorafenib, and dabrafenib, and the MEK inhibitor trametinib are currently used in melanoma treatment. However, RAF inhibitor monotherapy for melanoma can accelerate the progression of preexisting RAS-mutant skin lesions into cutaneous squamous cell carcinoma (cSCC). Combination therapy with dabrafenib and trametinib, each targeting a different kinase within the MAPK pathway, reduces the incidence of cSCC in melanoma patients treated with a RAF inhibitor.
